dTDP-4-acetamido-4,6-dideoxy-D-glucose
KEGG compound C06018
Also called: dTDP-4-acetamido-4,6-dideoxy-alpha-D-glucose; dTDP-N-acetylviosamine

## Properties
  Formula: C18H29N3O15P2
  Exact mass: 589.1074
  Mol weight: 589.38

## Reactions
  dTDP-4-acetamido-4,6-dideoxy-D-glucose + 2-Oxoglutarate + CoA <=> dTDP-4-oxo-6-deoxy-D-glucose + L-Glutamate + Acetyl-CoA (R02772, EC 2.6.1.33)
  Acetyl-CoA + dTDP-4-amino-4,6-dideoxy-D-glucose <=> CoA + dTDP-4-acetamido-4,6-dideoxy-D-glucose (R10174, EC 2.3.1.209)

## Pathways
  O-Antigen nucleotide sugar biosynthesis (map00541)
  Metabolic pathways (map01100)
  Biosynthesis of nucleotide sugars (map01250)

## Modules
  dTDP-Qui4NAc biosynthesis, Glc-1P => dTDP-Qui4NAc (M01026)

## Classification
  Nucleotide sugars [br08020.html] > Monosaccharides vs nucleotides

## Cross-references
  PubChem: 8290
  NIKKAJI: J2.760.893K
